MNXR182228: CDP-D-xylulose reductase

Reaction: H(+) (MNXM1) + NADPH (MNXM738702) + CDP-D-xylulose (MNXM97459) = NADP(+) (MNXM5) + CDP-D-arabinitol (MNXM98002)
Mass and charge balanced.
Compounds:
- H(+) (MNXM1; mnx:PROTON), H, charge 1, SMILES [H+]
- NADPH (MNXM738702; chebi:57783), C21H26N7O17P3, charge -4, SMILES NC(=O)C1=CN([C@@H]2O[C@H](COP(=O)([O-])OP(=O)([O-])OC[C@H]3O[C@@H](N4C=NC5=C4N=CN=C5N)[C@H](OP(=O)([O-])[O-])[C@@H]3O)[C@@H](O)[C@H]2O)C=CC1
- CDP-D-xylulose (MNXM97459; metacycM:CPD-14116), C14H21N3O15P2, charge -2, SMILES NC1=NC(=O)N([C@@H]2O[C@H](COP(=O)([O-])OP(=O)([O-])OC[C@@H](O)[C@H](O)C(=O)CO)[C@@H](O)[C@H]2O)C=C1
- NADP(+) (MNXM5; chebi:58349), C21H25N7O17P3, charge -3, SMILES NC(=O)C1=CC=C[N+]([C@@H]2O[C@H](COP(=O)([O-])OP(=O)([O-])OC[C@H]3O[C@@H](N4C=NC5=C4N=CN=C5N)[C@H](OP(=O)([O-])[O-])[C@@H]3O)[C@@H](O)[C@H]2O)=C1
- CDP-D-arabinitol (MNXM98002; metacycM:CPD-14117), C14H23N3O15P2, charge -2, SMILES NC1=NC(=O)N([C@@H]2O[C@H](COP(=O)([O-])OP(=O)([O-])OC[C@@H](O)[C@H](O)[C@H](O)CO)[C@@H](O)[C@H]2O)C=C1

The same reaction in each source database:
- ModelSEED rxn37179 (CDP-D-xylulose reductase; RXN-13105.c.metaexp.NADP_NADPH): NADPH + H+ + CDP-D-xylulose = NADP + CDP-D-arabinitol
